Left side:
- 1-hexadecanoyl-sn-glycero-3-phospho-(1'-sn-glycerol) [1-hexadecanoyl-sn-glycero-3-phospho-(1'-sn-glycerol)(1−)]: CHEBI:75158; formula C22H44O9P, charge -1; SMILES CCCCCCCCCCCCCCCC(=O)OC[C@@H](O)COP(=O)([O-])OC[C@@H](O)CO
- (9Z)-octadecenoyl-CoA [oleoyl-CoA(4−)]: CHEBI:57387; formula C39H64N7O17P3S, charge -4; SMILES CCCCCCCC/C=C\CCCCCCCC(=O)SCCNC(=O)CCNC(=O)[C@H](O)C(C)(C)COP(=O)([O-])OP(=O)([O-])OC[C@H]1O[C@@H](n2cnc3c(N)ncnc32)[C@H](O)[C@@H]1OP(=O)([O-])[O-]
Right side:
- 1-hexadecanoyl-2-(9Z-octadecenoyl)-sn-glycero-3-phospho-(1'-sn-glycerol) [1-palmitoyl-2-oleoyl-sn-glycero-3-phospho-(1'-sn-glycerol)(1−)]: CHEBI:72841; formula C40H76O10P, charge -1; SMILES CCCCCCCC/C=C\CCCCCCCC(=O)O[C@H](COC(=O)CCCCCCCCCCCCCCC)COP(=O)([O-])OC[C@@H](O)CO
- CoA [coenzyme A(4−)]: CHEBI:57287; formula C21H32N7O16P3S, charge -4; SMILES CC(C)(COP(=O)([O-])OP(=O)([O-])OC[C@H]1O[C@@H](n2cnc3c(N)ncnc32)[C@H](O)[C@@H]1OP(=O)([O-])[O-])[C@@H](O)C(=O)NCCC(=O)NCCS
Reaction SMILES (left to right): CCCCCCCCCCCCCCCC(=O)OC[C@@H](O)COP(=O)([O-])OC[C@@H](O)CO.CCCCCCCC/C=C\CCCCCCCC(=O)SCCNC(=O)CCNC(=O)[C@H](O)C(C)(C)COP(=O)([O-])OP(=O)([O-])OC[C@H]1O[C@@H](N2C=NC3=C2N=CN=C3N)[C@H](O)[C@@H]1OP(=O)([O-])[O-]>>CCCCCCCC/C=C\CCCCCCCC(=O)O[C@H](COC(=O)CCCCCCCCCCCCCCC)COP(=O)([O-])OC[C@@H](O)CO.CC(C)(COP(=O)([O-])OP(=O)([O-])OC[C@H]1O[C@@H](N2C=NC3=C2N=CN=C3N)[C@H](O)[C@@H]1OP(=O)([O-])[O-])[C@@H](O)C(=O)NCCC(=O)NCCS
Status: approved, chemically balanced.

Enzymes curated in Swiss-Prot (6 proteins, 4 organisms):
- Homo sapiens (Human): LCLAT1, Lysocardiolipin acyltransferase 1 (Q6UWP7; physiological direction left-to-right; experimental; PMID:19075029); LPGAT1, Acyl-CoA:lysophosphatidylglycerol acyltransferase 1 (Q92604; physiological direction left-to-right; experimental; PMID:15485873)
- Danio rerio (Zebrafish) (Brachydanio rerio): lclat1, Lysocardiolipin acyltransferase 1 (Q6NYV8; physiological direction left-to-right; by similarity)
- Gallus gallus (Chicken): LCLAT1, Lysocardiolipin acyltransferase 1 (Q5F3X0; physiological direction left-to-right; by similarity)
- Mus musculus (Mouse): Lclat1, Lysocardiolipin acyltransferase 1 (Q3UN02; physiological direction left-to-right; by similarity); Lpgat1, Acyl-CoA:lysophosphatidylglycerol acyltransferase 1 (Q91YX5; physiological direction left-to-right; by similarity)

Literature: PMID:15485873

These participants make up RHEA:35891: 1-hexadecanoyl-sn-glycero-3-phospho-(1'-sn-glycerol) + (9Z)-octadecenoyl-CoA = 1-hexadecanoyl-2-(9Z-octadecenoyl)-sn-glycero-3-phospho-(1'-sn-glycerol) + CoA
Specific form of: 1-acyl-sn-glycero-3-phospho-(1'-sn-glycerol) + an acyl-CoA = a 1,2-diacyl-sn-glycero-3-phospho-(1'-sn-glycerol) + CoA (RHEA:33203)
